Relations of Homo sapiens CATSPERB in HumanCyc, through Pathway Commons
The pairs below are inferred automatically from reactions and complexes. Any citations are for those, not for the pair itself.

CATSPERB controls transport of the chemical Cys-Gln-Asn; ammonium; cadmium(2+); calcium(2+) [PMID 1309948, 2457808, 2844759, 5961668, 6218823, 8107964 and 49 more]; chromium(3+); cobalt(2+); copper(2+); hydron; iron(2+); iron(3+); lithium(1+); magnesium(2+); manganese(2+); mercury(2+); nickel(2+); potassium(1+); silver(0); sodium(1+); trimethylsulfonium; zinc(2+).